Melitten
Mus musculus, Comparative Toxicogenomics Database, MeSH D008555

Melitten results in decreased expression of mRNA:
- Atp5po, Dnah12, Gng11, Jun, Ndufa2, Ndufb10, Sdhc, Socs3, Uqcrfs1 (PMID 37678661)

Melitten results in increased expression of mRNA:
- mt-Atp6, Dnah17, mt-Nd1, mt-Nd2, mt-Nd4, mt-Nd4l, mt-Nd5 (PMID 37678661)
- Ptgs2, Tnf (PMID 11094054)

Melitten results in decreased expression of protein:
- Bcl2, Bdnf, Dlg4, Gap43, Map2, Syp (PMID 37678661)

Melitten results in increased expression of protein:
- Bax (PMID 37678661)
- Ptgs2 (PMID 11821123)

Melitten binds to protein:
- Chuk, Ikbkb (PMID 17067557)

Melitten results in decreased phosphorylation of protein:
- Creb1, Ntrk2 (PMID 37678661)

Melitten results in increased cleavage of protein:
- Casp3 (PMID 37678661)

Melitten results in increased phosphorylation of protein:
- Gap43 (PMID 9852580)

Melitten results in decreased activity of protein:
- Tgfb1 (PMID 21871910)

Interactions in context:
- Melitten affects the reaction [TGFB1 protein affects the localization of APAF1 protein] (PMID 21871910)
- Melitten affects the reaction [TGFB1 protein affects the localization of BAX protein] (PMID 21871910)
- Melitten affects the reaction [TGFB1 protein affects the localization of BCL2 protein] (PMID 21871910)
- Melitten inhibits the reaction [TGFB1 protein results in increased cleavage of CASP3 protein] (PMID 21871910)
- Melitten inhibits the reaction [TGFB1 protein results in increased cleavage of CASP9 protein] (PMID 21871910)
- Dithiothreitol inhibits the reaction [Melitten binds to and results in decreased activity of CHUK protein] (PMID 17067557)
- Dithiothreitol inhibits the reaction [Melitten inhibits the reaction [Nitroprusside results in increased activity of CHUK protein]] (PMID 17067557)
- Glutathione inhibits the reaction [Melitten binds to and results in decreased activity of CHUK protein] (PMID 17067557)
- Glutathione inhibits the reaction [Melitten inhibits the reaction [Nitroprusside results in increased activity of CHUK protein]] (PMID 17067557)
- Hydrogen Peroxide inhibits the reaction [Melitten inhibits the reaction [Nitroprusside results in increased activity of CHUK protein]] (PMID 17067557)
- Melitten inhibits the reaction [Lipopolysaccharides results in increased phosphorylation of and results in increased activity of CHUK protein] (PMID 17067557)
- Melitten inhibits the reaction [Nitroprusside results in increased activity of CHUK protein] (PMID 17067557)
- Melitten inhibits the reaction [Nitroprusside results in increased phosphorylation of and results in increased activity of CHUK protein] (PMID 17067557)
- Melitten inhibits the reaction [Nitroprusside results in increased phosphorylation of CHUK protein] (PMID 17067557)
- [Melitten inhibits the reaction [Nitroprusside results in increased phosphorylation of CHUK protein]] which results in decreased localization of NFKB1 protein (PMID 17067557)
- Melitten inhibits the reaction [Thioacetamide results in increased phosphorylation of CHUK protein] (PMID 21969711)
- Melitten inhibits the reaction [TNF protein results in increased activity of CHUK protein] (PMID 17067557)
- Melitten inhibits the reaction [TNF protein results in increased phosphorylation of CHUK protein] (PMID 17067557)
- Melitten inhibits the reaction [Thioacetamide results in increased expression of FN1 protein] (PMID 21969711)
- Melitten inhibits the reaction [imeglimin results in decreased secretion of GCG protein] (PMID 40713970)
- Dithiothreitol inhibits the reaction [Melitten binds to and results in decreased activity of IKBKB protein] (PMID 17067557)
- Dithiothreitol inhibits the reaction [Melitten inhibits the reaction [Nitroprusside results in increased activity of IKBKB protein]] (PMID 17067557)
- Glutathione inhibits the reaction [Melitten binds to and results in decreased activity of IKBKB protein] (PMID 17067557)
- Glutathione inhibits the reaction [Melitten inhibits the reaction [Nitroprusside results in increased activity of IKBKB protein]] (PMID 17067557)
- Hydrogen Peroxide inhibits the reaction [Melitten inhibits the reaction [Nitroprusside results in increased activity of IKBKB protein]] (PMID 17067557)
- Melitten inhibits the reaction [Lipopolysaccharides results in increased activity of IKBKB protein] (PMID 17067557)
- Melitten inhibits the reaction [Nitroprusside results in increased activity of IKBKB protein] (PMID 17067557)
- Melitten inhibits the reaction [TNF protein results in increased activity of IKBKB protein] (PMID 17067557)
- Melitten inhibits the reaction [Lipopolysaccharides results in increased expression of IL1B mRNA] (PMID 17570326)
- Melitten inhibits the reaction [Acetic Acid results in increased expression of IL6 protein] (PMID 33002459)
- Melitten inhibits the reaction [Lipopolysaccharides results in increased expression of IL6 mRNA] (PMID 17570326)
- Melitten inhibits the reaction [Thioacetamide results in increased expression of IL6 protein] (PMID 21969711)
- Melitten inhibits the reaction [Lipopolysaccharides results in increased phosphorylation of and results in increased activity of MAPK1 protein] (PMID 17570326)
- Melitten inhibits the reaction [Lipopolysaccharides results in increased phosphorylation of and results in increased activity of MAPK3 protein] (PMID 17570326)
- Melitten inhibits the reaction [Lipopolysaccharides results in increased localization of and results in increased activity of NFKB1 protein] (PMID 15529353)
- Melitten inhibits the reaction [Lipopolysaccharides results in increased localization of NFKB1 protein] (PMID 18507870)
- Melitten inhibits the reaction [Nitroprusside results in increased localization of NFKB1 protein] (PMID 18507870)
- [Melitten inhibits the reaction [Nitroprusside results in increased phosphorylation of NFKBIA protein]] which results in decreased localization of NFKB1 protein (PMID 17067557)
- pyrazolanthrone inhibits the reaction [Melitten inhibits the reaction [Lipopolysaccharides results in increased localization of NFKB1 protein]] (PMID 18507870)
- pyrazolanthrone inhibits the reaction [Melitten inhibits the reaction [Nitroprusside results in increased localization of NFKB1 protein]] (PMID 18507870)
- Dithiothreitol inhibits the reaction [Melitten inhibits the reaction [Nitroprusside results in increased phosphorylation of NFKBIA protein]] (PMID 17067557)
- Glutathione inhibits the reaction [Melitten inhibits the reaction [Nitroprusside results in increased phosphorylation of NFKBIA protein]] (PMID 17067557)
- Melitten inhibits the reaction [Lipopolysaccharides results in increased degradation of NFKBIA protein] (PMID 17570326)
- Melitten inhibits the reaction [Lipopolysaccharides results in increased phosphorylation of NFKBIA protein] (PMID 15529353, 17067557)
- Melitten inhibits the reaction [Nitroprusside results in increased phosphorylation of NFKBIA protein] (PMID 17067557)
- Melitten inhibits the reaction [TNF protein results in increased phosphorylation of NFKBIA protein] (PMID 17067557)
- Melitten inhibits the reaction [Lipopolysaccharides results in increased expression of NOS2 mRNA] (PMID 17570326)
- Melitten inhibits the reaction [[Lipopolysaccharides results in increased expression of NOS2 protein] which results in increased chemical synthesis of Nitric Oxide] (PMID 15529353, 17570326)
- Melitten inhibits the reaction [[Nitroprusside results in increased expression of NOS2 protein] which results in increased chemical synthesis of Nitric Oxide] (PMID 17067557)
- Melitten inhibits the reaction [[TNF protein results in increased expression of NOS2 protein] which results in increased chemical synthesis of Nitric Oxide] (PMID 17067557)
- Melitten inhibits the reaction [TGFB1 protein results in increased cleavage of PARP1 protein] (PMID 21871910)
- Melitten inhibits the reaction [Acetic Acid results in increased expression of PLA2G2A protein] (PMID 33002459)
- Melitten inhibits the reaction [Acetic Acid results in increased expression of PTGS2 protein] (PMID 33002459)
- Melitten inhibits the reaction [Lipopolysaccharides results in increased expression of PTGS2 mRNA] (PMID 17570326)
- Melitten inhibits the reaction [[Lipopolysaccharides results in increased expression of PTGS2 protein] which results in increased chemical synthesis of Dinoprostone] (PMID 15529353, 17067557, 17570326)
- Melitten inhibits the reaction [[Nitroprusside results in increased expression of PTGS2 protein] which results in increased chemical synthesis of Dinoprostone] (PMID 17067557)
- Melitten inhibits the reaction [[TNF protein results in increased expression of PTGS2 protein] which results in increased chemical synthesis of Dinoprostone] (PMID 17067557)
- [Melitten results in increased expression of PTGS2 protein] which results in increased chemical synthesis of Dinoprostone (PMID 11821123)
- Melitten inhibits the reaction [Lipopolysaccharides results in increased localization of and results in increased activity of RELA protein] (PMID 17570326)
- Melitten inhibits the reaction [Lipopolysaccharides results in increased localization of RELA protein] (PMID 18507870)
- Melitten inhibits the reaction [Nitroprusside results in increased localization of RELA protein] (PMID 18507870)
- pyrazolanthrone inhibits the reaction [Melitten inhibits the reaction [Lipopolysaccharides results in increased localization of RELA protein]] (PMID 18507870)
- pyrazolanthrone inhibits the reaction [Melitten inhibits the reaction [Nitroprusside results in increased localization of RELA protein]] (PMID 18507870)
- Melitten inhibits the reaction [Thioacetamide results in increased expression of TGFB1 protein] (PMID 21969711)
- Melitten inhibits the reaction [Acetic Acid results in increased expression of TLR4 protein] (PMID 33002459)
- Melitten inhibits the reaction [Acetic Acid results in increased expression of TNF protein] (PMID 33002459)
- Melitten inhibits the reaction [Lipopolysaccharides results in increased expression of TNF mRNA] (PMID 17570326)
- Melitten inhibits the reaction [Thioacetamide results in increased expression of TNF protein] (PMID 21969711)
- Melitten inhibits the reaction [Acetic Acid results in increased expression of TRAF6 protein] (PMID 33002459)
- Melitten inhibits the reaction [Thioacetamide results in increased expression of VCAM1 protein] (PMID 21969711)

Effects on cell and tissue processes:
- Melitten promotes the reaction [Phenylephrine results in increased artery smooth muscle contraction], in Aorta (PMID 40498569)
- Melitten promotes the reaction [sodium arsenite affects cellular response to sodium arsenite], in Connective Tissue Cells, Cell Line (PMID 8836877)
- Melitten promotes the reaction [sodium arsenite affects cellular response to stress], in Connective Tissue Cells, Cell Line (PMID 8836877)
- Melitten inhibits the reaction [[Acetic Acid affects glutathione metabolic process] which results in decreased abundance of Glutathione], in Colon (PMID 33002459)
- Melitten inhibits the reaction [Acetic Acid results in increased leukocyte migration involved in inflammatory response], in Colon (PMID 33002459)
- Melitten inhibits the reaction [[Acetic Acid results in increased lipid oxidation] which results in increased abundance of Malondialdehyde], in Colon (PMID 33002459)
- Melitten results in decreased mitochondrial respiratory chain complex I, in Brain, Hippocampus, Mitochondria (PMID 37678661)
- Melitten results in increased negative regulation of ATP biosynthetic process, in Brain, Hippocampus, Mitochondria (PMID 37678661)
- Melitten results in increased negative regulation of glutathione biosynthetic process, in Brain, Hippocampus (PMID 37678661)
- Melitten results in increased positive regulation of apoptotic process, in Brain, Hippocampus (PMID 37678661)
- Melitten results in increased positive regulation of lipid catabolic process, in Brain, Hippocampus (PMID 37678661)
- Melitten results in increased positive regulation of reactive oxygen species biosynthetic process, in Brain, Hippocampus (PMID 37678661)
- Melitten inhibits the reaction [[Acetic Acid affects prostaglandin metabolic process] which results in increased abundance of Dinoprostone], in Colon (PMID 33002459)
- Melitten results in decreased regulation of neuronal synaptic plasticity, in Brain, Hippocampus (PMID 37678661)
- Melitten affects regulation of oxidative phosphorylation, in Brain, Hippocampus, Mitochondria (PMID 37678661)
- Melitten results in decreased relaxation of vascular associated smooth muscle, in Aorta (PMID 40498569)
- Melitten inhibits the reaction [Acetic Acid results in decreased superoxide dismutase activity], in Colon (PMID 33002459)
